Equation: N-acetyl-D-glutamate = N-acetyl-L-glutamate
Left side:
- N-acetyl-D-glutamate [N-acetyl-D-glutamate(2−)]: CHEBI:195260; formula C7H9NO5, charge -2; SMILES CC(=O)N[C@H](CCC(=O)[O-])C(=O)[O-]
Right side:
- N-acetyl-L-glutamate [N-acetyl-L-glutamate(2−)]: CHEBI:44337; formula C7H9NO5, charge -2; SMILES CC(=O)N[C@@H](CCC(=O)[O-])C(=O)[O-]
Reaction SMILES (left to right): CC(=O)N[C@H](CCC(=O)[O-])C(=O)[O-]>>CC(=O)N[C@@H](CCC(=O)[O-])C(=O)[O-]
Status: approved, chemically balanced.

Enzymes curated in Swiss-Prot (1 proteins, 1 organisms):
- Pseudoalteromonas sp: dgcA (P0DXZ2; physiological direction left-to-right; experimental; PMID:36690779)

Literature: PMID:36690779

Enzyme classification: EC 5.1.1.25, N-acetyl-D-glutamate racemase
Cross-references: MetaCyc RXN-23864; KEGG R13097
Rhea entry RHEA:76499.
